Apoptosis signaling pathway
Mode of Action of Shan-Zhu-Yu (Cornus officinalis Sieb. et Zucc.) in the Treatment of Depression Based on Network Pharmacology. Ping Liu, et al. Evid Based Complement Alternat Med. 2020;2020:8838888. PMC7704135, F4

Apoptosis signaling pathway. The genes with a five-pointed star are potential target for Shan-Zhu-Yu in treating depression predicted by network pharmacology.
